TIMP3: pathway-derived functional interactions
Reactome functional interaction network. Organism: Homo sapiens.

TIMP3 is acted on by [expression control] EGR1, STAT1, STAT3, STAT5A, STAT5B.